2-(5Z,8Z,11Z,14Z)-eicosatetraenoyl-sn-glycero-3-phosphocholine + 2 O2 = 2-(prostaglandin G2)-sn-glycero-3-phosphocholine
Rhea reaction RHEA:54212

Left side:
- 2-(5Z,8Z,11Z,14Z)-eicosatetraenoyl-sn-glycero-3-phosphocholine [2-arachidonoyl-sn-glycero-3-phosphocholine]: CHEBI:76079; formula C28H50NO7P, charge 0; SMILES CCCCC/C=C\C/C=C\C/C=C\C/C=C\CCCC(=O)O[C@H](CO)COP(=O)([O-])OCC[N+](C)(C)C
- 2 x O2 [dioxygen]: CHEBI:15379; formula O2, charge 0; SMILES O=O
Right side:
- 2-(prostaglandin G2)-sn-glycero-3-phosphocholine [2-[(9S,11R)-epidioxy-(15S)-hydroperoxy-(5Z,13E)-prostadienoyl]-sn-glycero-3- phosphocholine]: CHEBI:138100; formula C28H50NO11P, charge 0; SMILES CCCCC[C@@H](/C=C/[C@@H]1[C@@H](C/C=C\CCCC(=O)O[C@H](CO)COP(=O)([O-])OCC[N+](C)(C)C)[C@@H]2C[C@H]1OO2)OO
Reaction SMILES (left to right): CCCCC/C=C\C/C=C\C/C=C\C/C=C\CCCC(=O)O[C@H](CO)COP(=O)([O-])OCC[N+](C)(C)C.O=O.O=O>>CCCCC[C@@H](/C=C/[C@@H]1[C@@H](C/C=C\CCCC(=O)O[C@H](CO)COP(=O)([O-])OCC[N+](C)(C)C)[C@@H]2C[C@H]1OO2)OO
Status: approved, chemically balanced.

Enzymes curated in Swiss-Prot (9 proteins, 9 organisms):
- Homo sapiens (Human): PTGS2, Prostaglandin G/H synthase 2 (P35354; physiological direction left-to-right; experimental; PMID:27642067)
- Bos taurus (Bovine): PTGS2, Prostaglandin G/H synthase 2 (O62698; physiological direction left-to-right; by similarity)
- Cavia porcellus (Guinea pig): PTGS2, Prostaglandin G/H synthase 2 (P70682; physiological direction left-to-right; by similarity)
- Equus caballus (Horse): PTGS2, Prostaglandin G/H synthase 2 (O19183; physiological direction left-to-right; by similarity)
- Mus musculus (Mouse): Ptgs2, Prostaglandin G/H synthase 2 (Q05769; physiological direction left-to-right; by similarity)
- Neogale vison (American mink) (Mustela vison): PTGS2, Prostaglandin G/H synthase 2 (O62725; physiological direction left-to-right; by similarity)
- Oryctolagus cuniculus (Rabbit): PTGS2, Prostaglandin G/H synthase 2 (O02768; physiological direction left-to-right; by similarity)
- Ovis aries (Sheep): PTGS2, Prostaglandin G/H synthase 2 (P79208; physiological direction left-to-right; by similarity)
- Rattus norvegicus (Rat): Ptgs2, Prostaglandin G/H synthase 2 (P35355; physiological direction left-to-right; by similarity)

Literature: PMID:27642067
